# RNF214
Type: protein
Organism: Homo sapiens
Identifier: Q8ND24
Protein name: RING finger protein 214

Curated causal relations that act on it:
Ub:E2 (complex: E2 conjugating enzyme, Ubiquitin) up-regulates the activity of RNF214 by ubiquitination.
  Evidence (PMID 34199813; Homo sapiens): The ubiquitination process is mediated sequentially by three classes of enzymes consisting of a Ub-activating enzyme E1, a Ub-conjugating enzyme E2, and a Ub ligase E3. Ub is first activated by E1 in an adenosine 5′-triphosphate (ATP)-dependent manner t